ACAD8: pathway-derived functional interactions
Reactome functional interaction network. Organism: Homo sapiens.

ACAD8 is functionally linked, without direction, to [same complex, shared input] CLPP, CLPX, LONP1.